Organism: Pseudomonas aeruginosa UCBPP-PA14
EC: 2.4.1.182
Copies in the complex: 8

Reactions catalysed:
2,3-bis[(3R)-3-hydroxymyristoyl]-α-D-glucosaminyl 1-phosphate + UDP-2-N,3-O-bis[(3R)-3-hydroxytetradecanoyl]-α-D-glucosamine => UDP + Hydrogen Ion + lipid A disaccharide 	

Function:
Condensation of UDP-2,3-diacylglucosamine and 2,3-diacylglucosamine-1-phosphate to form lipid A disaccharide, a precursor of lipid A, a phosphorylated glycolipid that anchors the lipopolysaccharide to the outer membrane of the cell.

Enzyme or complex: lipid A disaccharide synthase (Lipid-A-disaccharide synthase, lpxB, UniProt Q02RB5)